MNXR94739: 25-hydroxyvitamin D3 transport from cytoplasm

Reaction: calcidiol [side 1] = calcidiol [side 2]
Mass and charge balanced. Transport between compartments.
Compounds:
- calcidiol (MNXM1371240; chebi:17933), C27H44O2, charge 0, SMILES C=C1CC[C@H](O)C/C1=C/C=C1\CCC[C@]2(C)[C@@H]([C@H](C)CCCC(C)(C)O)CC[C@@H]12

The same reaction in each source database:
- BiGG 25HVITD3t (25-hydroxyvitamin D3 transport from cytoplasm): 25-Hydroxyvitamin D3 [extracellular] = 25-Hydroxyvitamin D3 [cytosol]
- BiGG 25HVITD3tin (25-hydroxyvitamin D3 transport in cytoplasm): 25-Hydroxyvitamin D3 [cytosol] = 25-Hydroxyvitamin D3 [extracellular]
- BiGG 25HVITD3tin_m (25-hydroxyvitamin D3 transport in mitochondria): 25-Hydroxyvitamin D3 [mitochondrion] = 25-Hydroxyvitamin D3 [cytosol]
- BiGG 25HVITD3tm (25-hydroxyvitamin D3 transport from mitochondria): 25-Hydroxyvitamin D3 [cytosol] = 25-Hydroxyvitamin D3 [mitochondrion]
- BiGG EX_25hvitd3_e (25-Hydroxyvitamin D3 exchange): 25-Hydroxyvitamin D3 [model boundary] = 25-Hydroxyvitamin D3 [extracellular]
- VMH 25HVITD3t: calcidiol [cytosol] => calcidiol [extracellular]
- VMH 25HVITD3tin: calcidiol [extracellular] => calcidiol [cytosol]
- VMH 25HVITD3tin_m: calcidiol [cytosol] => calcidiol [mitochondrion]
- VMH 25HVITD3tm: calcidiol [mitochondrion] => calcidiol [cytosol]
